arhgef28a (ZFIN:ZDB-GENE-060531-28)
GO-CAM causal activity model. Organism: Danio rerio.

Annotated activities:
- arhgef28a acts causally upstream of or within cell-matrix adhesion [mutant phenotype: PMID 27824130]
- arhgef28a acts causally upstream of or within Golgi organization [mutant phenotype: PMID 27824130]
- arhgef28a acts causally upstream of or within muscle tissue morphogenesis [mutant phenotype: PMID 27824130]